Chorismate biosynthesis in Shewanella oneidensis (strain ATCC 700550 / JCM 31522 / CIP 106686 / LMG 19005 / NCIMB 14063 / MR-1)

Class: Metabolic intermediate biosynthesis

Sub-pathway: chorismate from D-erythrose 4-phosphate and phosphoenolpyruvate
Step 2 of 7: 3-dehydroquinate synthase, gene aroB (SO_0287), UniProt Q8EK19, EC 4.2.3.4
  7-phospho-2-dehydro-3-deoxy-D-arabino-heptonate = 3-dehydroquinate + phosphate [RHEA:21968]
  Cofactors: NAD(+), Co(2+), Zn(2+)
  Location: Cytoplasm
  Function: Catalyzes the conversion of 3-deoxy-D-arabino-heptulosonate 7-phosphate (DAHP) to dehydroquinate (DHQ).
  Evidence for the pathway: by sequence model
Step 3 of 7: 3-dehydroquinate dehydratase, gene aroQ (SO_0512), UniProt Q8EJF5, EC 4.2.1.10
  3-dehydroquinate = 3-dehydroshikimate + H2O [RHEA:21096]
  Evidence for the pathway: by sequence model
Step 4 of 7: Shikimate dehydrogenase (NADP(+)), gene aroE (SO_0040), UniProt Q8EKQ0, EC 1.1.1.25
  shikimate + NADP(+) = 3-dehydroshikimate + NADPH + H(+) [RHEA:17737]
  Function: Involved in the biosynthesis of the chorismate, which leads to the biosynthesis of aromatic amino acids. Catalyzes the reversible NADPH linked reduction of 3-dehydroshikimate (DHSA) to yield shikimate (SA).
  Evidence for the pathway: by sequence model
Step 5 of 7: Shikimate kinase, gene aroK (SO_0286), UniProt Q8EK20, EC 2.7.1.71
  shikimate + ATP = 3-phosphoshikimate + ADP + H(+) [RHEA:13121]
  Cofactors: Mg(2+)
  Location: Cytoplasm
  Evidence for the pathway: by sequence model
Step 6 of 7: 3-phosphoshikimate 1-carboxyvinyltransferase, gene aroA (SO_2404), UniProt Q8EEH8, EC 2.5.1.19
  3-phosphoshikimate + phosphoenolpyruvate => 5-O-(1-carboxyvinyl)-3-phosphoshikimate + phosphate [RHEA:21256]
  Location: Cytoplasm
  Function: Catalyzes the transfer of the enolpyruvyl moiety of phosphoenolpyruvate (PEP) to the 5-hydroxyl of shikimate-3-phosphate (S3P) to produce enolpyruvyl shikimate-3-phosphate and inorganic phosphate.
  Evidence for the pathway: by sequence model
